RAD9B (RAD9 homolog B (S. pombe))
Signalling relations curated in SPIKE. Organism: Homo sapiens.

Member of: RAD9 [nucleoplasm] (family)